INSIG1-DT (Homo sapiens): relations recorded in Comparative Toxicogenomics Database
This database curates links between chemicals and genes. Its gene-to-gene pairs are inferred by rule, often only because both genes are linked to the same chemical, so the cited papers may not show a direct effect.

INSIG1-DT controls expression of INSIG1 [PMID 33656867].
INSIG1-DT is affected by acrylamide [PMID 32763439]; hydroxyl [PMID 33656867]; sodium arsenite [PMID 34032870].